Relations of Homo sapiens CACFD1 in Comparative Toxicogenomics Database, through Pathway Commons

CACFD1 is affected by 17beta-estradiol [PMID 31614463]; S-(1,2-dichlorovinyl)-L-cysteine [PMID 35811015]; acrylamide [PMID 32763439]; benzo[a]pyrene [PMID 26001963, 27901495, 32234424]; butanal [PMID 26079696]; cisplatin [PMID 27392435]; cosmetic [PMID 33325755]; doxorubicin [PMID 29803840]; flame retardant [PMID 33325755]; gallic acid [PMID 34408198]; lipopolysaccharide [PMID 35811015]; perfluorooctanoic acid [PMID 33325755]; phytoestrogen [PMID 33325755]; plasticiser [PMID 33325755]; urethane [PMID 28818685]; valproic acid [PMID 29154799].